AKAP6
Organism: Homo sapiens
Identifier: Q13023
Protein name: A-kinase anchor protein 6

Regulation collected from pathway and interaction resources:
FOXA1 (Hepatocyte nuclear factor 3-alpha) regulates transcription of AKAP6 [PAZAR, ReMap, DoRothEA confidence B; PMID 21572391]
Binding partners, no direction known: ABL1 [DOMINO, SPIKE; PMID 17474147]; CRK [DOMINO, SPIKE; PMID 17474147]; FYN [DOMINO, SPIKE; PMID 17474147]; NCK1 [DOMINO, SPIKE; PMID 17474147]; PIK3R1 [DOMINO, SPIKE; PMID 17474147]; RYR2 [BioGRID, HPRD; PMID 11352932]; SRC [DOMINO, SPIKE; PMID 17474147]

Intercellular roles and location: intracellular